Organophosphorus Compounds
Lucilia cuprina, Comparative Toxicogenomics Database, MeSH D009943

Interactions in context:
- ALPHA-EST7 protein mutant form results in decreased susceptibility to Organophosphorus Compounds (PMID 10451921)
- EST-9 protein results in decreased susceptibility to Organophosphorus Compounds (PMID 7748160)
